# Targets of YPK1

Organism: Saccharomyces cerevisiae S288C
Source: Saccharomyces Genome Database

Activated targets (2):
- RPS5 (YJR123W), 40S ribosomal protein uS7 RPS5: co-immunoprecipitation
- MUK1 (YPL070W), guanine nucleotide exchange factor MUK1: Western blot

Repressed targets (2):
- YSP2 (YDR326C), Ysp2p: Western blot
- LAM4 (YHR080C), Lam4p

Regulator gene: YKL126W, serine/threonine protein kinase YPK1
